Relations of Homo sapiens BRD7P3 in Comparative Toxicogenomics Database, through Pathway Commons

BRD7P3 is affected by copper(II) sulfate [PMID 19549813]; formaldehyde [PMID 23649840]; methyl methanesulfonate [PMID 23649840]; paracetamol [PMID 26690555].